Organism: Bacillus subtilis 168
Source: SubtiWiki

Genes in order:
1. spoVE (BSU_15210): SEDS family peptidoglycan glycosyltransferase
2. murG (BSU_15220): UDP-N-acetylglucosamine-N-acetylmuramyl-(pentapeptide)pyrophosphoryl-undecaprenol N-acetylglucosamine transferase
3. murB (BSU_15230): UDP-N-acetylenolpyruvoylglucosamine reductase
4. divIB (BSU_15240): cell-division protein, member of the divisome
5. ylxW (BSU_15250): unknown
6. ylxX (BSU_15260): unknown
7. sbp (BSU_15270): unknown

Sigma factor: sigE
Repressed by: spoIIID
Negative regulation: stringent response

Operon: spoVE to sbp operon
